# Fe-S-containing proteins

Organism: Mus musculus
Source: MitoCarta3.0 (Rath et al. 2021, PMID:33174596)

Members (31):
- Abat (4-aminobutyrate aminotransferase): (matrix)
- Aco2 (aconitase 2, mitochondrial): (matrix)
- Aifm3 (apoptosis-inducing factor, mitochondrion-associated 3): (inner membrane)
- Bola1 (bolA family member 1): (matrix)
- Bola3 (bolA family member 3): (matrix)
- Cisd1 (CDGSH iron sulfur domain 1): (outer membrane)
- Cisd3 (CDGSH iron sulfur domain 3): (matrix)
- Dna2 (DNA replication helicase/nuclease 2): (matrix)
- Etfdh (electron transferring flavoprotein, dehydrogenase): (inner membrane)
- Fdx1 (ferredoxin 1): (matrix)
- Fdx2 (ferredoxin 2): (matrix)
- Fech (ferrochelatase): (inner membrane)
- Glrx2 (glutaredoxin 2): (matrix)
- Glrx5 (glutaredoxin 5): (matrix)
- Isca1 (iron-sulfur cluster assembly 1): (matrix)
- Isca2 (iron-sulfur cluster assembly 2): (matrix)
- Iscu (iron-sulfur cluster assembly enzyme): (matrix)
- Lias (lipoic acid synthetase): (matrix)
- Ndufs1 (NADH:ubiquinone oxidoreductase core subunit S1): (inner membrane)
- Ndufs2 (NADH:ubiquinone oxidoreductase core subunit S2): (inner membrane)
- Ndufs7 (NADH:ubiquinone oxidoreductase core subunit S7): (inner membrane)
- Ndufs8 (NADH:ubiquinone oxidoreductase core subunit S8): (inner membrane)
- Ndufv1 (NADH:ubiquinone oxidoreductase core subunit V1): (inner membrane)
- Ndufv2 (NADH:ubiquinone oxidoreductase core subunit V2): (inner membrane)
- Nfs1 (nitrogen fixation gene 1 (S. cerevisiae)): (matrix)
- Nfu1 (NFU1 iron-sulfur cluster scaffold): (matrix)
- Nthl1 (nth (endonuclease III)-like 1 (E.coli))
- Nubpl (nucleotide binding protein-like): (matrix)
- Rsad1 (radical S-adenosyl methionine domain containing 1): (inner membrane)
- Sdhb (succinate dehydrogenase complex, subunit B, iron sulfur (Ip)): (inner membrane)
- Uqcrfs1 (ubiquinol-cytochrome c reductase, Rieske iron-sulfur polypeptide 1): (inner membrane)

Parent terms: is a Metals and cofactors
